Automatic matches of the figure's words to Homo sapiens gene names (unchecked): IL22, IL22RA2, STAT3, IL18, MUC2

Caption: Dual roles of IL-18 in colitis by regulating the function of goblet cells via the IL-22/STAT3 signaling pathway. IL, interleukin; STAT, signal transducer and activator of transcription; IL-22BP, IL-22 binding protein; Muc-2, mucin 2.
Paper: Dual roles of IL-18 in colitis through regulation of the function and quantity of goblet cells. Zhichen Pu, et al. Int J Mol Med. 2019 Jun;43(6):2291-2302. PMC6488178, F10
Pathway figure: Dual roles of IL-18 in colitis by regulating the function of goblet cells via the IL-22/STAT3 signaling pathway
